# ketoprofen
Type: synthetic organic, approved drug

Targets:
COX-1 [PTGS1] (inhibitor, inhibition, non-selective; pIC50 6.5; human; PMID 18667313)
COX-2 [PTGS2] (inhibitor, inhibition, non-selective; pIC50 6.2; human; PMID 18667313)
SMCT1 [SLC5A8] (inhibitor, inhibition, non-selective; pIC50 3.9; human; PMID 16729224)